Curated chemical-gene interactions, Comparative Toxicogenomics Database
Organism: Rattus norvegicus

The compound results in increased expression of mRNA:
- Atf6, Ibsp, Runx2 (PMID 30365939)

Interactions in context:
- [Diethylnitrosamine co-treated with oxfendazole co-treated with the compound] results in increased expression of AKR7A3 mRNA (PMID 20033131)
- the compound inhibits the reaction [[Cadmium Chloride results in increased abundance of Cadmium] which results in increased expression of ATF4 mRNA] (PMID 38001299)
- the compound inhibits the reaction [[Cadmium Chloride results in increased abundance of Cadmium] which results in increased expression of ATF4 protein] (PMID 38001299)
- the compound inhibits the reaction [[Cadmium Chloride results in increased abundance of Cadmium] which results in increased expression of ATF6 mRNA] (PMID 38001299)
- the compound inhibits the reaction [[Cadmium Chloride results in increased abundance of Cadmium] which results in increased expression of ATF6 protein] (PMID 38001299)
- the compound inhibits the reaction [Oxidopamine results in increased expression of ATXN2 mRNA] (PMID 25129099)
- the compound inhibits the reaction [Oxidopamine results in increased expression of ATXN3 mRNA] (PMID 25129099)
- the compound inhibits the reaction [[Cadmium Chloride results in increased abundance of Cadmium] which results in increased expression of BAX mRNA] (PMID 38001299)
- the compound inhibits the reaction [[Cadmium Chloride results in increased abundance of Cadmium] which results in increased expression of BAX protein] (PMID 38001299)
- the compound inhibits the reaction [[Cadmium Chloride results in increased abundance of Cadmium] which results in decreased expression of BCL2 mRNA] (PMID 38001299)
- the compound inhibits the reaction [[Cadmium Chloride results in increased abundance of Cadmium] which results in decreased expression of BCL2 protein] (PMID 38001299)
- the compound inhibits the reaction [[Cadmium Chloride results in increased abundance of Cadmium] which results in increased expression of CASP12 mRNA] (PMID 38001299)
- the compound inhibits the reaction [[Cadmium Chloride results in increased abundance of Cadmium] which results in increased expression of CASP12 protein] (PMID 38001299)
- the compound inhibits the reaction [[Cadmium Chloride results in increased abundance of Cadmium] which results in increased expression of CASP3 mRNA] (PMID 38001299)
- the compound inhibits the reaction [[Cadmium Chloride results in increased abundance of Cadmium] which results in increased expression of CASP3 protein] (PMID 38001299)
- [Diethylnitrosamine co-treated with Dietary Fats co-treated with Canrenoic Acid co-treated with the compound analog] results in increased expression of CAT mRNA (PMID 30298849)
- the compound inhibits the reaction [Streptozocin results in decreased activity of CAT protein] (PMID 30817903)
- the compound inhibits the reaction [[Diethylnitrosamine co-treated with beta-Naphthoflavone] results in increased expression of CCL2 mRNA] (PMID 21295105)
- the compound inhibits the reaction [Carrageenan results in increased expression of CCL5 protein] (PMID 14654164)
- the compound inhibits the reaction [[Diethylnitrosamine co-treated with beta-Naphthoflavone] results in increased expression of CDKN2B mRNA] (PMID 21295105)
- the compound inhibits the reaction [Carrageenan results in increased expression of CXCL2 protein] (PMID 14654164)
- [Diethylnitrosamine co-treated with oxfendazole co-treated with the compound] results in increased expression of CYP1A1 mRNA (PMID 20033131)
- [Diethylnitrosamine co-treated with oxfendazole co-treated with the compound] results in increased expression of CYP1A2 mRNA (PMID 20033131)
- the compound inhibits the reaction [[Diethylnitrosamine co-treated with oxfendazole] results in increased expression of CYP2B2 mRNA] (PMID 20033131)
- the compound inhibits the reaction [[Cadmium Chloride results in increased abundance of Cadmium] which results in increased expression of DDIT3 mRNA] (PMID 38001299)
- the compound inhibits the reaction [[Cadmium Chloride results in increased abundance of Cadmium] which results in increased expression of DDIT3 protein] (PMID 38001299)
- the compound inhibits the reaction [Oxidopamine results in increased expression of EGLN1 mRNA] (PMID 25129099)
- the compound inhibits the reaction [[Cadmium Chloride results in increased abundance of Cadmium] which results in increased expression of EIF2A mRNA] (PMID 38001299)
- the compound inhibits the reaction [[Cadmium Chloride results in increased abundance of Cadmium] which results in increased expression of EIF2A protein] (PMID 38001299)
- the compound inhibits the reaction [[Cadmium Chloride results in increased abundance of Cadmium] which results in increased expression of EIF2AK3 mRNA] (PMID 38001299)
- the compound inhibits the reaction [[Cadmium Chloride results in increased abundance of Cadmium] which results in increased expression of EIF2AK3 protein] (PMID 38001299)
- the compound inhibits the reaction [[Cadmium Chloride results in increased abundance of Cadmium] which results in increased expression of ERN1 mRNA] (PMID 38001299)
- the compound inhibits the reaction [[Cadmium Chloride results in increased abundance of Cadmium] which results in increased expression of ERN1 protein] (PMID 38001299)
- [the compound analog co-treated with Propylthiouracil] results in decreased expression of FOS mRNA (PMID 31068541)
- [Diethylnitrosamine co-treated with oxfendazole co-treated with the compound] results in increased expression of GPX2 mRNA (PMID 20033131)
- the compound analog inhibits the reaction [Propylthiouracil results in increased expression of GRIA3 mRNA] (PMID 31068541)
- [the compound co-treated with oxfendazole co-treated with Diethylnitrosamine] results in increased expression of GSTA5 mRNA (PMID 20033131)
- the compound inhibits the reaction [[Diethylnitrosamine co-treated with beta-Naphthoflavone] results in increased expression of GSTA5 mRNA] (PMID 20045035)
- [Diethylnitrosamine co-treated with oxfendazole co-treated with the compound] results in increased expression of GSTM1 mRNA (PMID 20033131)
- the compound inhibits the reaction [[Diethylnitrosamine co-treated with beta-Naphthoflavone] results in increased expression of GSTM1 mRNA] (PMID 20045035)
- the compound inhibits the reaction [beta-Naphthoflavone results in increased expression of HMOX1 protein] (PMID 21295105)
- the compound inhibits the reaction [Streptozocin results in increased expression of HMOX1 mRNA] (PMID 30817903)
- the compound inhibits the reaction [[Cadmium Chloride results in increased abundance of Cadmium] which results in increased expression of HSPA5 protein] (PMID 38001299)
- [the compound analog co-treated with Propylthiouracil] results in increased expression of IL1A mRNA (PMID 31068541)
- [the compound co-treated with Diethylnitrosamine co-treated with beta-Naphthoflavone] results in decreased expression of IL1A mRNA (PMID 21295105)
- the compound inhibits the reaction [Streptozocin results in increased expression of IL1B mRNA] (PMID 30817903)
- the compound inhibits the reaction [Streptozocin results in increased expression of IL6 mRNA] (PMID 30817903)
- the compound inhibits the reaction [Streptozocin results in increased expression of INS1 protein] (PMID 30817903)
- the compound inhibits the reaction [Streptozocin results in decreased expression of KEAP1 mRNA] (PMID 30817903)
- [migalastat results in decreased activity of LCT protein] which results in decreased hydrolysis of the compound (PMID 12663055)
- the compound inhibits the reaction [[Diethylnitrosamine co-treated with oxfendazole] results in increased expression of ME1 mRNA] (PMID 20033131)
- the compound inhibits the reaction [Streptozocin results in increased expression of NFE2L2 mRNA] (PMID 30817903)
- [the compound analog co-treated with Propylthiouracil] results in decreased expression of NFKB1 mRNA (PMID 31068541)
- the compound inhibits the reaction [[Diethylnitrosamine co-treated with beta-Naphthoflavone] results in increased expression of NFKBIA mRNA] (PMID 20045035)
- the compound inhibits the reaction [[Diethylnitrosamine co-treated with beta-Naphthoflavone] results in increased expression of NOS2 mRNA] (PMID 21295105)
- [Diethylnitrosamine co-treated with oxfendazole co-treated with the compound] results in increased expression of NQO1 mRNA (PMID 20033131)
- the compound analog inhibits the reaction [Propylthiouracil results in increased expression of NQO1 mRNA] (PMID 31068541)
- [Diethylnitrosamine co-treated with Dietary Fats co-treated with Canrenoic Acid co-treated with the compound analog] results in increased expression of NR3C2 mRNA (PMID 30298849)
- the compound inhibits the reaction [Oxidopamine results in decreased expression of NSF mRNA] (PMID 25129099)
- the compound inhibits the reaction [Oxidopamine results in decreased expression of NSG1 mRNA] (PMID 25129099)
- the compound inhibits the reaction [Oxidopamine results in decreased expression of OPA1 mRNA] (PMID 25129099)
- the compound analog inhibits the reaction [Propylthiouracil results in increased expression of OTX2 mRNA] (PMID 31068541)
- the compound inhibits the reaction [Oxidopamine results in increased expression of PARK7 mRNA] (PMID 25129099)
- the compound inhibits the reaction [Oxidopamine results in increased expression of PPID mRNA] (PMID 25129099)
- the compound inhibits the reaction [Oxidopamine results in increased expression of PRKN mRNA] (PMID 25129099)
- the compound inhibits the reaction [Carrageenan results in increased expression of PTGS2 mRNA] (PMID 14654164)
- the compound inhibits the reaction [[Diethylnitrosamine co-treated with beta-Naphthoflavone] results in increased expression of PTGS2 mRNA] (PMID 20045035)
- the compound inhibits the reaction [[Diethylnitrosamine co-treated with beta-Naphthoflavone] results in increased expression of PTGS2 protein] (PMID 20045035)
- the compound inhibits the reaction [Streptozocin results in increased expression of PTGS2 mRNA] (PMID 30817903)
- the compound inhibits the reaction [[Diethylnitrosamine co-treated with beta-Naphthoflavone] results in increased expression of SERPINE1 mRNA] (PMID 20045035)
- the compound inhibits the reaction [Oxidopamine results in increased expression of STUB1 mRNA] (PMID 25129099)
- the compound promotes the reaction [Oxidopamine results in decreased expression of TH mRNA] (PMID 25129099)
- the compound inhibits the reaction [[Cadmium Chloride results in increased abundance of Cadmium] which results in increased expression of TMEM132A mRNA] (PMID 38001299)
- the compound inhibits the reaction [Carrageenan results in increased expression of TNF protein] (PMID 14654164)
- the compound inhibits the reaction [[Diethylnitrosamine co-treated with beta-Naphthoflavone] results in increased expression of TNF mRNA] (PMID 21295105)
- the compound inhibits the reaction [Streptozocin results in increased expression of TNF mRNA] (PMID 30817903)
- the compound inhibits the reaction [[Diethylnitrosamine co-treated with beta-Naphthoflavone] results in increased expression of TNFRSF1A protein] (PMID 21295105)
- the compound inhibits the reaction [Streptozocin results in increased expression of TP53 mRNA] (PMID 30817903)
- the compound inhibits the reaction [[Diethylnitrosamine co-treated with beta-Naphthoflavone] results in increased expression of TRADD protein] (PMID 21295105)
- the compound analog inhibits the reaction [Propylthiouracil results in increased expression of TXN1 mRNA] (PMID 31068541)
- the compound inhibits the reaction [Oxidopamine results in increased expression of UCHL1 mRNA] (PMID 25129099)
- the compound inhibits the reaction [[Cadmium Chloride results in increased abundance of Cadmium] which results in increased expression of XBP1 mRNA] (PMID 38001299)
- the compound inhibits the reaction [[Cadmium Chloride results in increased abundance of Cadmium] which results in increased expression of XBP1 protein] (PMID 38001299)

Effects on cell and tissue processes:
- the compound results in increased alkaline phosphatase activity, in Bone Marrow, Mesenchymal Stem Cells, Cells, Cultured (PMID 30365939)
- the compound inhibits the reaction [[Cadmium Chloride results in increased abundance of Cadmium] which results in increased apoptotic process], in Liver, Cell Line, Transformed (PMID 38001299)
- the compound results in increased biomineral tissue development, in Bone Marrow, Mesenchymal Stem Cells, Cells, Cultured (PMID 30365939)
- the compound results in increased cell population proliferation, in Bone Marrow, Mesenchymal Stem Cells, Cells, Cultured (PMID 30365939)
- the compound inhibits the reaction [[Cadmium Chloride results in increased abundance of Cadmium] which results in decreased cellular metabolic process], in Liver, Cell Line, Transformed (PMID 38001299)
- the compound inhibits the reaction [Streptozocin results in increased cholesterol biosynthetic process], in Plasma (PMID 30817903)
- the compound inhibits the reaction [Streptozocin results in increased fatty acid biosynthetic process], in Plasma (PMID 30817903)
- [the compound analog co-treated with Propylthiouracil] affects feeding behavior (PMID 31068541)
- 2-(2-amino-3-methoxyphenyl)-4H-1-benzopyran-4-one inhibits the reaction [[the compound affects glucose import] which results in increased uptake of Deoxyglucose], in Muscle, Skeletal (PMID 32692981)
- Colchicine inhibits the reaction [[the compound affects glucose import] which results in increased uptake of Deoxyglucose], in Muscle, Skeletal (PMID 32692981)
- Cycloheximide inhibits the reaction [[the compound affects glucose import] which results in increased uptake of Deoxyglucose], in Muscle, Skeletal (PMID 32692981)
- the compound affects glucose import, in Muscle, Skeletal (PMID 32692981)
- [the compound affects glucose import] which results in increased uptake of Deoxyglucose, in Muscle, Skeletal (PMID 32692981)
- SB 239063 inhibits the reaction [[the compound affects glucose import] which results in increased uptake of Deoxyglucose], in Muscle, Skeletal (PMID 32692981)
- Wortmannin inhibits the reaction [[the compound affects glucose import] which results in increased uptake of Deoxyglucose], in Muscle, Skeletal (PMID 32692981)
- the compound inhibits the reaction [Streptozocin results in decreased L-ascorbic acid biosynthetic process], in Liver (PMID 30817903)
- the compound inhibits the reaction [Streptozocin results in decreased L-ascorbic acid biosynthetic process], in Kidney (PMID 30817903)
- the compound inhibits the reaction [Streptozocin results in decreased L-ascorbic acid biosynthetic process], in Plasma (PMID 30817903)
- the compound inhibits the reaction [Streptozocin results in increased lipid catabolic process], in Liver (PMID 30817903)
- the compound inhibits the reaction [Streptozocin results in increased lipid catabolic process], in Kidney (PMID 30817903)
- the compound inhibits the reaction [Streptozocin results in increased lipid catabolic process], in Pancreas (PMID 30817903)
- the compound inhibits the reaction [[[Cadmium Chloride results in increased abundance of Cadmium] which results in increased reactive oxygen species metabolic process] which results in increased abundance of Reactive Oxygen Species], in Liver, Cell Line, Transformed, Intracellular Space (PMID 38001299)
- the compound inhibits the reaction [Streptozocin results in decreased superoxide dismutase activity], in Liver (PMID 30817903)
- the compound inhibits the reaction [Streptozocin results in decreased superoxide dismutase activity], in Kidney (PMID 30817903)
- the compound inhibits the reaction [Streptozocin results in decreased superoxide dismutase activity], in Pancreas (PMID 30817903)
- the compound inhibits the reaction [Streptozocin results in increased triglyceride biosynthetic process], in Plasma (PMID 30817903)
- the compound inhibits the reaction [Streptozocin results in decreased vitamin E biosynthetic process], in Liver (PMID 30817903)
- the compound inhibits the reaction [Streptozocin results in decreased vitamin E biosynthetic process], in Kidney (PMID 30817903)
- the compound inhibits the reaction [Streptozocin results in decreased vitamin E biosynthetic process], in Plasma (PMID 30817903)

Compound: isoquercitrin (MeSH C016527)
